A hypothetical diagram demonstrates working model of bladder dysfunction in Parkinson’s disease (PD)
New Frontiers of Basic Science Research in Neurogenic Lower Urinary Tract Dysfunction. Minoru Miyazato, et al. Urol Clin North Am. ;44(3):491-505. PMC5647782, Fig. 5

A hypothetical diagram demonstrates working model of bladder dysfunction in Parkinson’s disease (PD). This figure was adopted from ref , and modified. Micturition reflex is controlled by spinobulbospinal pathways through PAG in midbrain and PMC in brainstem. This neural circuit is under control of higher centers including ACC and other cortex regions. A, under normal conditions tonic inhibition from ACC suppress micturition reflex. Tonic firing (+) of dopaminergic neurons in SN activates dopamine D1 receptors expressed on GABAergic inhibitory neurons in the striatum to induce tonic GABAergic inhibition (−) of the micturition reflex at the level of PAG. At the same time, D1 receptor stimulation suppresses the activity of adenosinergic neurons, which exert an excitatory effect on micturition via adenosine A2A receptors (+). B. In PD, dopaminergic neurons in the SN are lost (lesion), leading to the loss of dopamine D1 receptors activation [D1 (loss of activation)], which results in reduced activation inhibitory GABAergic neurons in the striatum [GABA (loss of inhibition)]. At the same time, reduced D1 receptor stimulation enhances the adenosinergic mechanism to stimulate adenosine A2A receptors [Adenosine A2A (++)], leading to facilitation of the spinobulbospinal pathway controlling the micturition reflex pathway. Administration of dopamine D1 receptor agonist (SKF38393) can restore the GABAergic nerve activity and suppress A2A receptor-mediated activation to reduce bladder overactivity in PD. Also, administration of adenosine A2A antagonists (ZM241385 or Istradefylline) can suppress A2A receptor-mediated activation of the micturition reflex to reduce bladder overactivity in PD. Dopamine D2 receptors [D2 (+)] expressed in the spinal cord enhances the micturition reflex. ACC, anterior cingulate cortex; GABA, gamma-aminobutyric acid; PAG, periaqueductal gray; PMC, pontine micturition center; SN, substantia nigra pars compacta.
